A KEGG ortholog group

[Pathways]
- Cell cycle (map04110)

[Diseases]
- Mosaic variegated aneuploidy syndrome (H01288)
- Oocyte/zygote/embryo maturation arrest (H01897)

[Functional classification]
- KEGG Orthology (KO) > Brite Hierarchies > Protein families: genetic information processing > Chromosome and associated proteins
- Chromosome and associated proteins > Eukaryotic type > Centromeric chromatin formation proteins > SAC (spindle assembly checkpoint) factors > Others

Name of this ortholog: pachytene checkpoint protein 2
KEGG ortholog K22399
Symbol: TRIP13

[Genes in model organisms]
- Homo sapiens (human): TRIP13
- Mus musculus (house mouse): Trip13
- Drosophila melanogaster (fruit fly): pch2
- Caenorhabditis elegans (nematode): pch-2
- Saccharomyces cerevisiae (budding yeast): PCH2
- Arabidopsis thaliana (thale cress): AT4G24710
- Rattus norvegicus (rat): Trip13
- Danio rerio (zebrafish): trip13
- Oryza sativa japonica (Japanese rice): CRC1

[References]
- Roig I et al. Mouse TRIP13/PCH2 is required for recombination and normal higher-order chromosome structure during meiosis. PLoS Genet 6:e1001062 (2010) doi:10.1371/journal.pgen.1001062
